Target: MPRIP
Organism: Homo sapiens
Identifier: Q6WCQ1
Protein name: Myosin phosphatase Rho-interacting protein

Regulation collected from pathway and interaction resources:
RIPK1 (Receptor-interacting serine/threonine-protein kinase 1) activates MPRIP [REACH, SIGNOR; PMID 33064829, 24653026]
PPM1B (Protein phosphatase 1B) inhibits MPRIP [SIGNOR; PMID 25751141]
ROCK1 (Rho-associated protein kinase 1) inhibits MPRIP [SIGNOR; PMID 17761936]
Signalling regulators without a cited paper, each inhibits MPRIP: MAPK8 [Wang]
AR (Androgen receptor) regulates transcription of MPRIP [HTRIdb; PMID 20610535]
FOXP3 (Forkhead box protein P3) regulates transcription of MPRIP [HTRIdb; PMID 20554955]
hsa-miR-31 targets the mRNA of MPRIP [miRTarBase, miRecords; PMID 19524507]
hsa-miR-31* targets the mRNA of MPRIP [miRecords; PMID 19524507]
Binding partners, no direction known: GRB2 [NetPath, SPIKE; PMID 12577067]; IQGAP1 [NetPath, SPIKE; PMID 12577067, 14743216]; MPRIP [HPRD, NetPath; PMID 16243315, 12577067]; PPP1R12A [HINT, HPRD, SPIKE; PMID 14506264, 15545284, 16243315, 14743216]; PPP1R12C [HINT, HPRD, Lit-BM-17, SPIKE; PMID 14506264, 15469989, 16243315]; RHOA [HINT, HPRD, Lit-BM-17; PMID 14506264, 15545284, 9199174]; YWHAB [DOMINO, HINT, HPRD, IntAct, SPIKE; PMID 15324660, 17353931, 33961781, 35271311]; YWHAG [DOMINO, HINT, HPRD, IntAct, SPIKE; PMID 15324660, 17353931, 33961781, 35271311]; YWHAQ [DOMINO, HINT, IntAct, Lit-BM-17, SPIKE; PMID 15324660, 15161933, 17353931, 33961781, 35271311, 21988832]; YWHAZ [HINT, IntAct, SPIKE; PMID 15161933, 33961781, 35271311]

Intercellular roles and location: intracellular
NetPath pathways: Epidermal growth factor receptor (EGFR); Thymic stromal lymphopoietin (TSLP)